Kinetic measurements of one enzymatic reaction
Spinacia oleracea: glyceraldehyde-3-phosphate dehydrogenase (NADP+) (EC 1.2.1.9). Source: Action of calcium ions on spinach (Spinacia oleracea) chloroplast fructose bisphosphatase and other enzymes of the Calvin cycle (PMID 6258561).
  reverse direction; tissue leaf; cofactor Mg2+
Streptococcus pyogenes: glyceraldehyde-3-phosphate dehydrogenase (NADP+) (EC 1.2.1.9), gapN (Q99Z67). Source: Purification of recombinant non-phosphorylating NADP-dependent glyceraldehyde-3-phosphate dehydrogenase from Streptococcus pyogenes expressed in E. coli (PMID 12841648).
  forward direction; rate law Michaelis-Menten; recombinant; pH 8.5, 25 °C; concentration(NADP+) 0.001 M, Vmax 0.002708 katal g^-1, Km(D-Glyceraldehyde 3-phosphate) 0.000666 ± 0.0001 M
  forward direction; rate law Michaelis-Menten; recombinant; pH 8.5, 25 °C; concentration(D-Glyceraldehyde 3-phosphate) 0.001 M, Km(NADP+) 0.000385 ± 5e-05 M, Vmax 0.002708 katal g^-1
Triticum aestivum: glyceraldehyde-3-phosphate dehydrogenase (NADP+) (EC 1.2.1.9), GAPN (Q8LK61). Source: Phosphorylated non-phosphorylating glyceraldehyde-3-phosphate dehydrogenase from heterotrophic cells of wheat interacts with 14-3-3 proteins (PMID 14681537).
  forward direction; tissue endosperm; activated by Mg2+; pH 8.5, 30 °C; concentration(Mg2+) 0 to 0.008 M, concentration(D-Glyceraldehyde 3-phosphate) 0.001 M, concentration(NADP+) 0.0004 M, Hill coefficient(Mg2+) 0.5, Activation constant(Mg2+) 0.0004 M
  forward direction; tissue endosperm; activated by Ca2+; pH 8.5, 30 °C; concentration(NADP+) 0.0004 M, Hill coefficient(Ca2+) 0.7, Activation constant(Ca2+) 0.004 M, concentration(Ca2+) 0 to 0.008 M, concentration(D-Glyceraldehyde 3-phosphate) 0.001 M
  forward direction; tissue endosperm; activated by K+; pH 8.5, 30 °C; Activation constant(K+) 0.019 M, concentration(D-Glyceraldehyde 3-phosphate) 0.001 M, concentration(NADP+) 0.0004 M

Reaction: D-Glyceraldehyde 3-phosphate + H2O + NADP+ <-> Glycerate 3-phosphate + H+ + NADPH (SABIO-RK)